heme metabolism (BRENDA pathway; reactions matched in BKMS-react)

- glutamate-1-semialdehyde 2,1-aminomutase (EC 5.4.3.8) [Escherichia coli K-12 hemL; Arabidopsis thaliana GSA1, GSA2; Bacillus subtilis subsp. subtilis str. 168 gsaB, hemL]: L-glutamate 1-semialdehyde = 5-aminolevulinate
   note: multi-step reaction   intermediate [(S)-4,5-diaminopentanoate]; natural substrates, multi-step reaction
   ids: KEGG R02272; MetaCyc GSAAMINOTRANS-RXN; BRENDA BR32
- glutamyl-tRNA reductase (EC 1.2.1.70) [Escherichia coli K-12 hemA; Arabidopsis thaliana HEMA1, HEMA2, HEMA3; Bacillus subtilis subsp. subtilis str. 168 hemA]: L-glutamate 1-semialdehyde + NADP+ + tRNAGlu = L-glutamyl-tRNAGlu + NADPH + H+
   note: natural substrates
   ids: KEGG R04109; SABIO-RK 9145; BRENDA BR48497
- biliverdin reductase (EC 1.3.1.24) [Homo sapiens BLVRA; Mus musculus Blvra]: bilirubin + NADP+ = biliverdin + NADPH + H+
   note: NAD+ (see R02391); natural substrates
   ids: KEGG R02393; MetaCyc BILIVERDIN-REDUCTASE-RXN; SABIO-RK 2334; BRENDA BR40361,BS396611
- uroporphyrinogen-III C-methyltransferase (EC 2.1.1.107) [Saccharomyces cerevisiae S288C MET1; Escherichia coli K-12 cysG; Arabidopsis thaliana UPM1; Bacillus subtilis subsp. subtilis str. 168 nasF, sumT]; no enzyme assigned: S-adenosyl-L-methionine + uroporphyrinogen III = S-adenosyl-L-homocysteine + precorrin-1
   note: first step of two-step reaction (R03194, R07237+R07238), subsequently R07238; natural substrates
   ids: KEGG R07237; MetaCyc UROPORIIIMETHYLTRANSA-RXN; BRENDA BR43866
- coproporphyrinogen dehydrogenase (EC 1.3.98.3) [Escherichia coli K-12 hemN]: coproporphyrinogen III + 2 S-adenosyl-L-methionine = protoporphyrinogen IX + 2 CO2 + 2 L-methionine + 2 5'-deoxyadenosine
   note: natural substrates
   ids: KEGG R06895; MetaCyc HEMN-RXN; BRENDA BR48612
- no enzyme assigned; uroporphyrinogen-III C-methyltransferase (EC 2.1.1.107) [Saccharomyces cerevisiae S288C MET1; Escherichia coli K-12 cysG; Arabidopsis thaliana UPM1; Bacillus subtilis subsp. subtilis str. 168 nasF, sumT]: S-adenosyl-L-methionine + precorrin-1 = S-adenosyl-L-homocysteine + precorrin-2
   note: second step of two-step reaction (R03194, R07237+R07238), following after R07237; This enzyme catalyzes two sequential methylation reactions, the first forming precorrin-1 and the second leading to the formation of precorrin-2.  It is the first of three steps leading to the formation of siroheme from uroporphyrinogen III.  The second step involves an NAD(+)-dependent dehydrogenation to form sirohydrochlorin from precorrin-2 (EC 1.3.1.76) and the third step involves the chelation of Fe(2+) to sirohydrochlorin to form siroheme (EC 4.99.1.4).  In Saccharomyces cerevisiae, the last two steps are carried out by a single bifunctional enzyme, Met8p.  In some bacteria, steps 1-3 are catalyzed by a single multifunctional protein called CysG, whereas in Bacillus megaterium, three separate enzymes carry out each of the steps, with SirA being responsible for the above reaction.  Also involved in the biosynthesis of cobalamin.; natural substrates
   ids: KEGG R07238; MetaCyc RXN-8675; BRENDA BR49530
- AdoMet-dependent heme synthase (EC 1.3.98.6): Fe-coproporphyrin III + 2 S-adenosyl-L-methionine = protoheme + 2 CO2 + 2 5'-deoxyadenosine + 2 L-methionine
   note: natural substrates
   ids: MetaCyc RXN-15808; BRENDA BR52577
- 5-aminolevulinate synthase (EC 2.3.1.37) [Homo sapiens ALAS2, ALAS1; Mus musculus Alas2, Alas1; Saccharomyces cerevisiae S288C HEM1]: succinyl-CoA + glycine = 5-aminolevulinate + CoA + CO2
   note: natural substrates
   ids: KEGG R00830; MetaCyc 5-AMINOLEVULINIC-ACID-SYNTHASE-RXN; BRENDA BR44037
- histidinol-phosphate transaminase (EC 2.6.1.9) [Saccharomyces cerevisiae S288C HIS5; Escherichia coli K-12 hisC; Arabidopsis thaliana HISN6A, HISN6B; Bacillus subtilis subsp. subtilis str. 168 hisC]: L-histidinol phosphate + 2-oxoglutarate = 3-(imidazol-4-yl)-2-oxopropyl phosphate + L-glutamate
   note: natural substrates
   ids: KEGG R03243; MetaCyc HISTAMINOTRANS-RXN; SABIO-RK 3064; BRENDA BR47443
- sirohydrochlorin cobaltochelatase (EC 4.99.1.3); sirohydrochlorin ferrochelatase (EC 4.99.1.4) [Saccharomyces cerevisiae S288C MET8; Escherichia coli K-12 cysG; Arabidopsis thaliana SIRB; Bacillus subtilis subsp. subtilis str. 168 sirB]; precorrin-2 dehydrogenase (EC 1.3.1.76) [Saccharomyces cerevisiae S288C MET8; Escherichia coli K-12 cysG; Bacillus subtilis subsp. subtilis str. 168 sirC]: siroheme + 2 H+ = sirohydrochlorin + Fe2+
   note: multifunctional enzyme: siroheme synthase: sirohydrochlorin ferrochelatase (R03194+R03947+R02864)   following after R03947; natural substrates
   ids: KEGG R02864; MetaCyc SIROHEME-FERROCHELAT-RXN; BRENDA BR48009
- siroheme decarboxylase (EC 4.1.1.111): siroheme = 12,18-didecarboxysiroheme + 2 CO2
   note: natural substrates
   ids: MetaCyc RXN-15805; BRENDA BR51140
- hydrogen peroxide-dependent heme synthase (EC 1.3.98.5) [Bacillus subtilis subsp. subtilis str. 168 chdC]: Fe-coproporphyrin III + 2 H2O2 = protoheme + 2 CO2 + 4 H2O
   note: natural substrates
   ids: MetaCyc RXN-17519; BRENDA BR52578
- heme oxygenase (biliverdin-producing) (EC 1.14.14.18) [Homo sapiens HMOX1, HMOX2; Mus musculus Hmox1, Hmox2; Arabidopsis thaliana HO1, HO3, HO4; Bacillus subtilis subsp. subtilis str. 168 hmoA, hmoB]; heme oxygenase (biliverdin-IX-beta and delta-forming) (EC 1.14.99.58): protoheme + 3 [reduced NADPH-hemoprotein reductase] + 3 O2 = biliverdin + Fe2+ + CO + 3 [oxidized NADPH-hemoprotein reductase] + 3 H2O
   note: multi-step reaction; natural substrates, multi-step reaction, generic, protein
   ids: KEGG R00311; BRENDA BR40384
- protoporphyrinogen IX dehydrogenase (quinone) (EC 1.3.5.3) [Escherichia coli K-12 hemG]: protoporphyrinogen IX + 3 quinone = protoporphyrin IX + 3 quinol
   note: natural substrates
   ids: BRENDA BR49166
- porphobilinogen synthase (EC 4.2.1.24) [Homo sapiens ALAD; Mus musculus Alad; Saccharomyces cerevisiae S288C HEM2; Escherichia coli K-12 hemB; Arabidopsis thaliana HEMB1, HEMB2; Bacillus subtilis subsp. subtilis str. 168 hemB]: 2 5-aminolevulinate = porphobilinogen + 2 H2O
   note: natural substrates
   ids: KEGG R00036; MetaCyc PORPHOBILSYNTH-RXN; SABIO-RK 627; BRENDA BR22826
- protoporphyrinogen oxidase (EC 1.3.3.4) [Homo sapiens PPOX; Mus musculus Ppox; Saccharomyces cerevisiae S288C HEM14; Arabidopsis thaliana PPOX2, PPOX1]: protoporphyrinogen IX + 3 O2 = protoporphyrin IX + 3 H2O2
   note: multi-step reaction; natural substrates, multi-step reaction
   ids: KEGG R03222; MetaCyc PROTOPORGENOXI-RXN; SABIO-RK 12850; BRENDA BR36840
- precorrin-2 dehydrogenase (EC 1.3.1.76) [Saccharomyces cerevisiae S288C MET8; Escherichia coli K-12 cysG; Bacillus subtilis subsp. subtilis str. 168 sirC]: precorrin-2 + NAD+ = sirohydrochlorin + NADH + H+
   note: multifunctional enzyme: siroheme synthase: precorrin-2 dehydrogenase (R03194+R03947+R02864)   following after R03194, subsequently R02864; natural substrates
   ids: KEGG R03947; MetaCyc DIMETHUROPORDEHYDROG-RXN; BRENDA BR47985
- protoporphyrin ferrochelatase (EC 4.98.1.1) [Homo sapiens FECH; Mus musculus Fech; Saccharomyces cerevisiae S288C HEM15; Escherichia coli K-12 efeB, hemH; Arabidopsis thaliana FC1, FC2; Bacillus subtilis subsp. subtilis str. 168 efeB]; protoporphyrin ferrochelatase (EC 4.99.1.1); coproporphyrin ferrochelatase (EC 4.99.1.9) [Bacillus subtilis subsp. subtilis str. 168 cpfC]: protoheme + 2 H+ = protoporphyrin + Fe2+
   note: natural substrates
   ids: KEGG R00310; MetaCyc PROTOHEMEFERROCHELAT-RXN; SABIO-RK 802; BRENDA BR3454
- hydroxymethylbilane synthase (EC 2.5.1.61) [Homo sapiens HMBS; Mus musculus Hmbs; Saccharomyces cerevisiae S288C HEM3; Escherichia coli K-12 hemC; Arabidopsis thaliana HEMC; Bacillus subtilis subsp. subtilis str. 168 hemC]: 4 porphobilinogen + H2O = hydroxymethylbilane + 4 NH3
   note: multi-step reaction; natural substrates, multi-step reaction
   ids: KEGG R00084; MetaCyc OHMETHYLBILANESYN-RXN; SABIO-RK 669; BRENDA BR44288
- uroporphyrinogen-III synthase (EC 4.2.1.75) [Homo sapiens UROS; Mus musculus Uros; Saccharomyces cerevisiae S288C HEM4; Escherichia coli K-12 hemD; Arabidopsis thaliana UROS; Bacillus subtilis subsp. subtilis str. 168 hemD]: hydroxymethylbilane = uroporphyrinogen III + H2O
   note: natural substrates
   ids: KEGG R03165; MetaCyc UROGENIIISYN-RXN; BRENDA BR452
- uroporphyrinogen decarboxylase (EC 4.1.1.37) [Homo sapiens UROD; Mus musculus Urod; Saccharomyces cerevisiae S288C HEM12; Escherichia coli K-12 hemE; Arabidopsis thaliana HEME1, HEME2; Bacillus subtilis subsp. subtilis str. 168 hemE]: uroporphyrinogen III = coproporphyrinogen III + 4 CO2
   note: natural substrates
   ids: KEGG R03197; MetaCyc UROGENDECARBOX-RXN; BRENDA BR296
- coproporphyrinogen oxidase (EC 1.3.3.3) [Homo sapiens CPOX; Mus musculus Cpox; Saccharomyces cerevisiae S288C HEM13; Escherichia coli K-12 hemF; Arabidopsis thaliana CPX1, CPX2]: coproporphyrinogen III + O2 + 2 H+ = protoporphyrinogen-IX + 2 CO2 + 2 H2O
   note: multi-step reaction; natural substrates, multi-step reaction
   ids: KEGG R03220; MetaCyc RXN0-1461; BRENDA BR36839
Gene names in square brackets are Swiss-Prot proteins with that EC number.